MNXR135437: arsenite:azurin oxidoreductase

Reaction: arsenate + Reduced azurin = Oxidized azurin + arsenite + H2O
Not balanced or not checked.
EC numbers: 1.20.98.1 (Transferred entry: 1.20.9.1)

The same reaction in each source database:
- ModelSEED rxn06963 (arsenite:azurin oxidoreductase): H2O + Arsenite + Oxidized azurin = 3 H+ + Arsenate + Reduced azurin
